Candidapepsin-6 (gene SAP6, UniProt Q5AC08, HMDBP14605); also called ACP 6, Aspartate protease 6, Secreted aspartic protease 6

Organism: Candida albicans SC5314
EC: 3.4.23.24
Specific function: Secreted aspartic peptidases (SAPs) are a group of ten acidic hydrolases considered as key virulence factors. These enzymes supply the fungus with nutrient amino acids as well as are able to degrade the selected host's proteins involved in the immune defense. During infection, plays an important role in penetration into deeper tissues and interaction with host defense. Activates host systemic immunity and induces host inflammatory cytokine production in a proteolytic activity-independent way. Contributes to corneal pathogenicity. Moreover, acts toward human hemoglobin though limited proteolysis to generate a variety of antimicrobial hemocidins, enabling to compete with the other microorganisms of the same physiological niche using the microbicidal peptides generated from the host protein.
Domains: Asp (PF00026)

Associated metabolites:
TRYPSINOGEN

Gene Ontology:
Biological process: proteolysis; single-species biofilm formation; signal peptide processing; protein metabolic process; induction by symbiont of defense-related host calcium ion flux; activation of immune response; induction by symbiont of host defense response; fungal-type cell wall organization; pathogenesis
Cellular component: fungal-type cell wall; fungal biofilm matrix; extracellular region
Molecular function: aspartic-type endopeptidase activity

References:
PMID 15123810, PMID 17419877, PMID 24025428, PMID 9043112, PMID 11478679, PMID 20713630, PMID 21646240, PMID 22302440, PMID 23484407, PMID 23927842, PMID 23262278, PMID 12065511, PMID 17652724, PMID 21540243